4-(5-benzo(1,3)dioxol-5-yl-4-pyridin-2-yl-1H-imidazol-2-yl)benzamide (part 84 of 119)
Homo sapiens, Comparative Toxicogenomics Database, MeSH C459179

- [NOG protein co-treated with Panobinostat co-treated with dorsomorphin co-treated with 4-(5-benzo(1,3)dioxol-5-yl-4-pyridin-2-yl-1H-imidazol-2-yl)benzamide] results in increased expression of RASEF mRNA (PMID 27188386)
- [NOG protein co-treated with Panobinostat co-treated with dorsomorphin co-treated with 4-(5-benzo(1,3)dioxol-5-yl-4-pyridin-2-yl-1H-imidazol-2-yl)benzamide] results in increased expression of RASGRP2 mRNA (PMID 27188386)
- [NOG protein co-treated with Panobinostat co-treated with dorsomorphin co-treated with 4-(5-benzo(1,3)dioxol-5-yl-4-pyridin-2-yl-1H-imidazol-2-yl)benzamide] results in increased expression of RASSF6 mRNA (PMID 27188386)
- [NOG protein co-treated with Panobinostat co-treated with dorsomorphin co-treated with 4-(5-benzo(1,3)dioxol-5-yl-4-pyridin-2-yl-1H-imidazol-2-yl)benzamide] results in increased expression of RBFOX1 mRNA (PMID 27188386)
- [NOG protein co-treated with Panobinostat co-treated with dorsomorphin co-treated with 4-(5-benzo(1,3)dioxol-5-yl-4-pyridin-2-yl-1H-imidazol-2-yl)benzamide] results in increased expression of RBM43 mRNA (PMID 27188386)
- [NOG protein co-treated with Panobinostat co-treated with dorsomorphin co-treated with 4-(5-benzo(1,3)dioxol-5-yl-4-pyridin-2-yl-1H-imidazol-2-yl)benzamide] results in increased expression of RBM47 mRNA (PMID 27188386)
- [NOG protein co-treated with Panobinostat co-treated with dorsomorphin co-treated with 4-(5-benzo(1,3)dioxol-5-yl-4-pyridin-2-yl-1H-imidazol-2-yl)benzamide] results in increased expression of RBMS3 mRNA (PMID 27188386)
- [NOG protein co-treated with Panobinostat co-treated with dorsomorphin co-treated with 4-(5-benzo(1,3)dioxol-5-yl-4-pyridin-2-yl-1H-imidazol-2-yl)benzamide] results in increased expression of RBP1 mRNA (PMID 27188386)
- [NOG protein co-treated with Panobinostat co-treated with dorsomorphin co-treated with 4-(5-benzo(1,3)dioxol-5-yl-4-pyridin-2-yl-1H-imidazol-2-yl)benzamide] results in increased expression of RBPMS2 mRNA (PMID 27188386)
- [NOG protein co-treated with Panobinostat co-treated with dorsomorphin co-treated with 4-(5-benzo(1,3)dioxol-5-yl-4-pyridin-2-yl-1H-imidazol-2-yl)benzamide] results in increased expression of RCAN1 mRNA (PMID 27188386)
- [NOG protein co-treated with Panobinostat co-treated with dorsomorphin co-treated with 4-(5-benzo(1,3)dioxol-5-yl-4-pyridin-2-yl-1H-imidazol-2-yl)benzamide] results in increased expression of RELN mRNA (PMID 27188386)
- [NOG protein co-treated with Panobinostat co-treated with dorsomorphin co-treated with 4-(5-benzo(1,3)dioxol-5-yl-4-pyridin-2-yl-1H-imidazol-2-yl)benzamide] results in increased expression of REST mRNA (PMID 27188386)
- [NOG protein co-treated with Panobinostat co-treated with dorsomorphin co-treated with 4-(5-benzo(1,3)dioxol-5-yl-4-pyridin-2-yl-1H-imidazol-2-yl)benzamide] results in increased expression of RFTN2 mRNA (PMID 27188386)
- [NOG protein co-treated with Panobinostat co-treated with dorsomorphin co-treated with 4-(5-benzo(1,3)dioxol-5-yl-4-pyridin-2-yl-1H-imidazol-2-yl)benzamide] results in increased expression of RFX4 mRNA (PMID 27188386)
- [NOG protein co-treated with Panobinostat co-treated with dorsomorphin co-treated with 4-(5-benzo(1,3)dioxol-5-yl-4-pyridin-2-yl-1H-imidazol-2-yl)benzamide] results in increased expression of RGS5 mRNA (PMID 27188386)
- [NOG protein co-treated with Panobinostat co-treated with dorsomorphin co-treated with 4-(5-benzo(1,3)dioxol-5-yl-4-pyridin-2-yl-1H-imidazol-2-yl)benzamide] results in increased expression of RHOB mRNA (PMID 27188386)
- [NOG protein co-treated with Panobinostat co-treated with dorsomorphin co-treated with 4-(5-benzo(1,3)dioxol-5-yl-4-pyridin-2-yl-1H-imidazol-2-yl)benzamide] results in increased expression of RHOBTB3 mRNA (PMID 27188386)
- [NOG protein co-treated with Panobinostat co-treated with dorsomorphin co-treated with 4-(5-benzo(1,3)dioxol-5-yl-4-pyridin-2-yl-1H-imidazol-2-yl)benzamide] results in increased expression of RIMS1 mRNA (PMID 27188386)
- [NOG protein co-treated with Panobinostat co-treated with dorsomorphin co-treated with 4-(5-benzo(1,3)dioxol-5-yl-4-pyridin-2-yl-1H-imidazol-2-yl)benzamide] results in increased expression of RIPK4 mRNA (PMID 27188386)
- [NOG protein co-treated with Panobinostat co-treated with dorsomorphin co-treated with 4-(5-benzo(1,3)dioxol-5-yl-4-pyridin-2-yl-1H-imidazol-2-yl)benzamide] results in increased expression of RND3 mRNA (PMID 27188386)
- [NOG protein co-treated with Panobinostat co-treated with dorsomorphin co-treated with 4-(5-benzo(1,3)dioxol-5-yl-4-pyridin-2-yl-1H-imidazol-2-yl)benzamide] results in increased expression of RNF144B mRNA (PMID 27188386)
- [NOG protein co-treated with Panobinostat co-treated with dorsomorphin co-treated with 4-(5-benzo(1,3)dioxol-5-yl-4-pyridin-2-yl-1H-imidazol-2-yl)benzamide] results in increased expression of RNF150 mRNA (PMID 27188386)
- [NOG protein co-treated with Panobinostat co-treated with dorsomorphin co-treated with 4-(5-benzo(1,3)dioxol-5-yl-4-pyridin-2-yl-1H-imidazol-2-yl)benzamide] results in increased expression of RNF217 mRNA (PMID 27188386)
- [NOG protein co-treated with Panobinostat co-treated with dorsomorphin co-treated with 4-(5-benzo(1,3)dioxol-5-yl-4-pyridin-2-yl-1H-imidazol-2-yl)benzamide] results in increased expression of RNF43 mRNA (PMID 27188386)
- [NOG protein co-treated with Panobinostat co-treated with dorsomorphin co-treated with 4-(5-benzo(1,3)dioxol-5-yl-4-pyridin-2-yl-1H-imidazol-2-yl)benzamide] results in increased expression of ROR1 mRNA (PMID 27188386)
- [NOG protein co-treated with Panobinostat co-treated with dorsomorphin co-treated with 4-(5-benzo(1,3)dioxol-5-yl-4-pyridin-2-yl-1H-imidazol-2-yl)benzamide] results in increased expression of RPP25 mRNA (PMID 27188386)
- [NOG protein co-treated with Panobinostat co-treated with dorsomorphin co-treated with 4-(5-benzo(1,3)dioxol-5-yl-4-pyridin-2-yl-1H-imidazol-2-yl)benzamide] results in increased expression of RPRML mRNA (PMID 27188386)
- [NOG protein co-treated with Panobinostat co-treated with dorsomorphin co-treated with 4-(5-benzo(1,3)dioxol-5-yl-4-pyridin-2-yl-1H-imidazol-2-yl)benzamide] results in increased expression of RPRM mRNA (PMID 27188386)
- [NOG protein co-treated with Panobinostat co-treated with dorsomorphin co-treated with 4-(5-benzo(1,3)dioxol-5-yl-4-pyridin-2-yl-1H-imidazol-2-yl)benzamide] results in increased expression of RREB1 mRNA (PMID 27188386)
- [NOG protein co-treated with Panobinostat co-treated with dorsomorphin co-treated with 4-(5-benzo(1,3)dioxol-5-yl-4-pyridin-2-yl-1H-imidazol-2-yl)benzamide] results in increased expression of RSPO3 mRNA (PMID 27188386)
- [NOG protein co-treated with Panobinostat co-treated with dorsomorphin co-treated with 4-(5-benzo(1,3)dioxol-5-yl-4-pyridin-2-yl-1H-imidazol-2-yl)benzamide] results in increased expression of RTP1 mRNA (PMID 27188386)
- [NOG protein co-treated with Panobinostat co-treated with dorsomorphin co-treated with 4-(5-benzo(1,3)dioxol-5-yl-4-pyridin-2-yl-1H-imidazol-2-yl)benzamide] results in increased expression of RUNX1T1 mRNA (PMID 27188386)
- [NOG protein co-treated with Panobinostat co-treated with dorsomorphin co-treated with 4-(5-benzo(1,3)dioxol-5-yl-4-pyridin-2-yl-1H-imidazol-2-yl)benzamide] results in increased expression of RUNX2 mRNA (PMID 27188386)
- [NOG protein co-treated with Panobinostat co-treated with dorsomorphin co-treated with 4-(5-benzo(1,3)dioxol-5-yl-4-pyridin-2-yl-1H-imidazol-2-yl)benzamide] results in increased expression of RUNX3 mRNA (PMID 27188386)
- [NOG protein co-treated with Panobinostat co-treated with dorsomorphin co-treated with 4-(5-benzo(1,3)dioxol-5-yl-4-pyridin-2-yl-1H-imidazol-2-yl)benzamide] results in increased expression of S100A10 mRNA (PMID 27188386)
- [NOG protein co-treated with Panobinostat co-treated with dorsomorphin co-treated with 4-(5-benzo(1,3)dioxol-5-yl-4-pyridin-2-yl-1H-imidazol-2-yl)benzamide] results in increased expression of S100A11 mRNA (PMID 27188386)
- [NOG protein co-treated with Panobinostat co-treated with dorsomorphin co-treated with 4-(5-benzo(1,3)dioxol-5-yl-4-pyridin-2-yl-1H-imidazol-2-yl)benzamide] results in increased expression of S100A4 mRNA (PMID 27188386)
- [NOG protein co-treated with Panobinostat co-treated with dorsomorphin co-treated with 4-(5-benzo(1,3)dioxol-5-yl-4-pyridin-2-yl-1H-imidazol-2-yl)benzamide] results in increased expression of S100A6 mRNA (PMID 27188386)
- [NOG protein co-treated with Panobinostat co-treated with dorsomorphin co-treated with 4-(5-benzo(1,3)dioxol-5-yl-4-pyridin-2-yl-1H-imidazol-2-yl)benzamide] results in increased expression of S100B mRNA (PMID 27188386)
- [NOG protein co-treated with Panobinostat co-treated with dorsomorphin co-treated with 4-(5-benzo(1,3)dioxol-5-yl-4-pyridin-2-yl-1H-imidazol-2-yl)benzamide] results in increased expression of S1PR5 mRNA (PMID 27188386)
- [NOG protein co-treated with Panobinostat co-treated with dorsomorphin co-treated with 4-(5-benzo(1,3)dioxol-5-yl-4-pyridin-2-yl-1H-imidazol-2-yl)benzamide] results in increased expression of SAT1 mRNA (PMID 27188386)
- [NOG protein co-treated with Panobinostat co-treated with dorsomorphin co-treated with 4-(5-benzo(1,3)dioxol-5-yl-4-pyridin-2-yl-1H-imidazol-2-yl)benzamide] results in increased expression of SCG3 mRNA (PMID 27188386)
- [NOG protein co-treated with Panobinostat co-treated with dorsomorphin co-treated with 4-(5-benzo(1,3)dioxol-5-yl-4-pyridin-2-yl-1H-imidazol-2-yl)benzamide] results in increased expression of SCGB3A2 mRNA (PMID 27188386)
- [NOG protein co-treated with Panobinostat co-treated with dorsomorphin co-treated with 4-(5-benzo(1,3)dioxol-5-yl-4-pyridin-2-yl-1H-imidazol-2-yl)benzamide] results in increased expression of SCGN mRNA (PMID 27188386)
- [NOG protein co-treated with Panobinostat co-treated with dorsomorphin co-treated with 4-(5-benzo(1,3)dioxol-5-yl-4-pyridin-2-yl-1H-imidazol-2-yl)benzamide] results in increased expression of SCML1 mRNA (PMID 27188386)
- [NOG protein co-treated with Panobinostat co-treated with dorsomorphin co-treated with 4-(5-benzo(1,3)dioxol-5-yl-4-pyridin-2-yl-1H-imidazol-2-yl)benzamide] results in increased expression of SCN4B mRNA (PMID 27188386)
- [NOG protein co-treated with Panobinostat co-treated with dorsomorphin co-treated with 4-(5-benzo(1,3)dioxol-5-yl-4-pyridin-2-yl-1H-imidazol-2-yl)benzamide] results in increased expression of SCNN1A mRNA (PMID 27188386)
- [NOG protein co-treated with Panobinostat co-treated with dorsomorphin co-treated with 4-(5-benzo(1,3)dioxol-5-yl-4-pyridin-2-yl-1H-imidazol-2-yl)benzamide] results in increased expression of SCNN1G mRNA (PMID 27188386)
- [NOG protein co-treated with Panobinostat co-treated with dorsomorphin co-treated with 4-(5-benzo(1,3)dioxol-5-yl-4-pyridin-2-yl-1H-imidazol-2-yl)benzamide] results in increased expression of SCRG1 mRNA (PMID 27188386)
- [NOG protein co-treated with Panobinostat co-treated with dorsomorphin co-treated with 4-(5-benzo(1,3)dioxol-5-yl-4-pyridin-2-yl-1H-imidazol-2-yl)benzamide] results in increased expression of SDC4 mRNA (PMID 27188386)
- [NOG protein co-treated with Panobinostat co-treated with dorsomorphin co-treated with 4-(5-benzo(1,3)dioxol-5-yl-4-pyridin-2-yl-1H-imidazol-2-yl)benzamide] results in increased expression of SEC24D mRNA (PMID 27188386)
- [NOG protein co-treated with Panobinostat co-treated with dorsomorphin co-treated with 4-(5-benzo(1,3)dioxol-5-yl-4-pyridin-2-yl-1H-imidazol-2-yl)benzamide] results in increased expression of SELENOI mRNA (PMID 27188386)
- [NOG protein co-treated with Panobinostat co-treated with dorsomorphin co-treated with 4-(5-benzo(1,3)dioxol-5-yl-4-pyridin-2-yl-1H-imidazol-2-yl)benzamide] results in increased expression of SELENOP mRNA (PMID 27188386)
- [NOG protein co-treated with Panobinostat co-treated with dorsomorphin co-treated with 4-(5-benzo(1,3)dioxol-5-yl-4-pyridin-2-yl-1H-imidazol-2-yl)benzamide] results in increased expression of SEMA3C mRNA (PMID 27188386)
- [NOG protein co-treated with Panobinostat co-treated with dorsomorphin co-treated with 4-(5-benzo(1,3)dioxol-5-yl-4-pyridin-2-yl-1H-imidazol-2-yl)benzamide] results in increased expression of SEMA3E mRNA (PMID 27188386)
- [NOG protein co-treated with Panobinostat co-treated with dorsomorphin co-treated with 4-(5-benzo(1,3)dioxol-5-yl-4-pyridin-2-yl-1H-imidazol-2-yl)benzamide] results in increased expression of SEPTIN6 mRNA (PMID 27188386)
- [NOG protein co-treated with Panobinostat co-treated with dorsomorphin co-treated with 4-(5-benzo(1,3)dioxol-5-yl-4-pyridin-2-yl-1H-imidazol-2-yl)benzamide] results in increased expression of SERPINB9 mRNA (PMID 27188386)
- [NOG protein co-treated with Panobinostat co-treated with dorsomorphin co-treated with 4-(5-benzo(1,3)dioxol-5-yl-4-pyridin-2-yl-1H-imidazol-2-yl)benzamide] results in increased expression of SEZ6 mRNA (PMID 27188386)
- [NOG protein co-treated with Panobinostat co-treated with dorsomorphin co-treated with 4-(5-benzo(1,3)dioxol-5-yl-4-pyridin-2-yl-1H-imidazol-2-yl)benzamide] results in increased expression of SFMBT2 mRNA (PMID 27188386)
- [NOG protein co-treated with Panobinostat co-treated with dorsomorphin co-treated with 4-(5-benzo(1,3)dioxol-5-yl-4-pyridin-2-yl-1H-imidazol-2-yl)benzamide] results in increased expression of SFN mRNA (PMID 27188386)
- [NOG protein co-treated with Panobinostat co-treated with dorsomorphin co-treated with 4-(5-benzo(1,3)dioxol-5-yl-4-pyridin-2-yl-1H-imidazol-2-yl)benzamide] results in increased expression of SGK3 mRNA (PMID 27188386)
- [NOG protein co-treated with Panobinostat co-treated with dorsomorphin co-treated with 4-(5-benzo(1,3)dioxol-5-yl-4-pyridin-2-yl-1H-imidazol-2-yl)benzamide] results in increased expression of SGPP1 mRNA (PMID 27188386)
- [NOG protein co-treated with Panobinostat co-treated with dorsomorphin co-treated with 4-(5-benzo(1,3)dioxol-5-yl-4-pyridin-2-yl-1H-imidazol-2-yl)benzamide] results in increased expression of SGPP2 mRNA (PMID 27188386)
- [NOG protein co-treated with Panobinostat co-treated with dorsomorphin co-treated with 4-(5-benzo(1,3)dioxol-5-yl-4-pyridin-2-yl-1H-imidazol-2-yl)benzamide] results in increased expression of SH3KBP1 mRNA (PMID 27188386)
- [NOG protein co-treated with Panobinostat co-treated with dorsomorphin co-treated with 4-(5-benzo(1,3)dioxol-5-yl-4-pyridin-2-yl-1H-imidazol-2-yl)benzamide] results in increased expression of SHB mRNA (PMID 27188386)
- [NOG protein co-treated with Panobinostat co-treated with dorsomorphin co-treated with 4-(5-benzo(1,3)dioxol-5-yl-4-pyridin-2-yl-1H-imidazol-2-yl)benzamide] results in increased expression of SIK1 mRNA (PMID 27188386)
- [NOG protein co-treated with Panobinostat co-treated with dorsomorphin co-treated with 4-(5-benzo(1,3)dioxol-5-yl-4-pyridin-2-yl-1H-imidazol-2-yl)benzamide] results in increased expression of SIX1 mRNA (PMID 27188386)
- [NOG protein co-treated with Panobinostat co-treated with dorsomorphin co-treated with 4-(5-benzo(1,3)dioxol-5-yl-4-pyridin-2-yl-1H-imidazol-2-yl)benzamide] results in increased expression of SKAP2 mRNA (PMID 27188386)
- [NOG protein co-treated with Panobinostat co-treated with dorsomorphin co-treated with 4-(5-benzo(1,3)dioxol-5-yl-4-pyridin-2-yl-1H-imidazol-2-yl)benzamide] results in increased expression of SLC16A1 mRNA (PMID 27188386)
- [NOG protein co-treated with Panobinostat co-treated with dorsomorphin co-treated with 4-(5-benzo(1,3)dioxol-5-yl-4-pyridin-2-yl-1H-imidazol-2-yl)benzamide] results in increased expression of SLC16A4 mRNA (PMID 27188386)
- [NOG protein co-treated with Panobinostat co-treated with dorsomorphin co-treated with 4-(5-benzo(1,3)dioxol-5-yl-4-pyridin-2-yl-1H-imidazol-2-yl)benzamide] results in increased expression of SLC18B1 mRNA (PMID 27188386)
- [NOG protein co-treated with Panobinostat co-treated with dorsomorphin co-treated with 4-(5-benzo(1,3)dioxol-5-yl-4-pyridin-2-yl-1H-imidazol-2-yl)benzamide] results in increased expression of SLC19A3 mRNA (PMID 27188386)
- [NOG protein co-treated with Panobinostat co-treated with dorsomorphin co-treated with 4-(5-benzo(1,3)dioxol-5-yl-4-pyridin-2-yl-1H-imidazol-2-yl)benzamide] results in increased expression of SLC1A3 mRNA (PMID 27188386)
- [NOG protein co-treated with Panobinostat co-treated with dorsomorphin co-treated with 4-(5-benzo(1,3)dioxol-5-yl-4-pyridin-2-yl-1H-imidazol-2-yl)benzamide] results in increased expression of SLC24A3 mRNA (PMID 27188386)
- [NOG protein co-treated with Panobinostat co-treated with dorsomorphin co-treated with 4-(5-benzo(1,3)dioxol-5-yl-4-pyridin-2-yl-1H-imidazol-2-yl)benzamide] results in increased expression of SLC25A12 mRNA (PMID 27188386)
- [NOG protein co-treated with Panobinostat co-treated with dorsomorphin co-treated with 4-(5-benzo(1,3)dioxol-5-yl-4-pyridin-2-yl-1H-imidazol-2-yl)benzamide] results in increased expression of SLC25A16 mRNA (PMID 27188386)
- [NOG protein co-treated with Panobinostat co-treated with dorsomorphin co-treated with 4-(5-benzo(1,3)dioxol-5-yl-4-pyridin-2-yl-1H-imidazol-2-yl)benzamide] results in increased expression of SLC2A3 mRNA (PMID 27188386)
- [NOG protein co-treated with Panobinostat co-treated with dorsomorphin co-treated with 4-(5-benzo(1,3)dioxol-5-yl-4-pyridin-2-yl-1H-imidazol-2-yl)benzamide] results in increased expression of SLC35D3 mRNA (PMID 27188386)
- [NOG protein co-treated with Panobinostat co-treated with dorsomorphin co-treated with 4-(5-benzo(1,3)dioxol-5-yl-4-pyridin-2-yl-1H-imidazol-2-yl)benzamide] results in increased expression of SLC35F2 mRNA (PMID 27188386)
- [NOG protein co-treated with Panobinostat co-treated with dorsomorphin co-treated with 4-(5-benzo(1,3)dioxol-5-yl-4-pyridin-2-yl-1H-imidazol-2-yl)benzamide] results in increased expression of SLC35G2 mRNA (PMID 27188386)
- [NOG protein co-treated with Panobinostat co-treated with dorsomorphin co-treated with 4-(5-benzo(1,3)dioxol-5-yl-4-pyridin-2-yl-1H-imidazol-2-yl)benzamide] results in increased expression of SLC38A6 mRNA (PMID 27188386)
- [NOG protein co-treated with Panobinostat co-treated with dorsomorphin co-treated with 4-(5-benzo(1,3)dioxol-5-yl-4-pyridin-2-yl-1H-imidazol-2-yl)benzamide] results in increased expression of SLC39A8 mRNA (PMID 27188386)
- [NOG protein co-treated with Panobinostat co-treated with dorsomorphin co-treated with 4-(5-benzo(1,3)dioxol-5-yl-4-pyridin-2-yl-1H-imidazol-2-yl)benzamide] results in increased expression of SLC40A1 mRNA (PMID 27188386)
- [NOG protein co-treated with Panobinostat co-treated with dorsomorphin co-treated with 4-(5-benzo(1,3)dioxol-5-yl-4-pyridin-2-yl-1H-imidazol-2-yl)benzamide] results in increased expression of SLC43A1 mRNA (PMID 27188386)
- [NOG protein co-treated with Panobinostat co-treated with dorsomorphin co-treated with 4-(5-benzo(1,3)dioxol-5-yl-4-pyridin-2-yl-1H-imidazol-2-yl)benzamide] results in increased expression of SLC52A3 mRNA (PMID 27188386)
- [NOG protein co-treated with Panobinostat co-treated with dorsomorphin co-treated with 4-(5-benzo(1,3)dioxol-5-yl-4-pyridin-2-yl-1H-imidazol-2-yl)benzamide] results in increased expression of SLC7A10 mRNA (PMID 27188386)
- [NOG protein co-treated with Panobinostat co-treated with dorsomorphin co-treated with 4-(5-benzo(1,3)dioxol-5-yl-4-pyridin-2-yl-1H-imidazol-2-yl)benzamide] results in increased expression of SLC7A11 mRNA (PMID 27188386)
- [NOG protein co-treated with Panobinostat co-treated with dorsomorphin co-treated with 4-(5-benzo(1,3)dioxol-5-yl-4-pyridin-2-yl-1H-imidazol-2-yl)benzamide] results in increased expression of SLC7A5 mRNA (PMID 27188386)
- [NOG protein co-treated with Panobinostat co-treated with dorsomorphin co-treated with 4-(5-benzo(1,3)dioxol-5-yl-4-pyridin-2-yl-1H-imidazol-2-yl)benzamide] results in increased expression of SLCO4C1 mRNA (PMID 27188386)
- [NOG protein co-treated with Panobinostat co-treated with dorsomorphin co-treated with 4-(5-benzo(1,3)dioxol-5-yl-4-pyridin-2-yl-1H-imidazol-2-yl)benzamide] results in increased expression of SLFN5 mRNA (PMID 27188386)
- [NOG protein co-treated with Panobinostat co-treated with dorsomorphin co-treated with 4-(5-benzo(1,3)dioxol-5-yl-4-pyridin-2-yl-1H-imidazol-2-yl)benzamide] results in increased expression of SLIT1 mRNA (PMID 27188386)
- [NOG protein co-treated with Panobinostat co-treated with dorsomorphin co-treated with 4-(5-benzo(1,3)dioxol-5-yl-4-pyridin-2-yl-1H-imidazol-2-yl)benzamide] results in increased expression of SLIT2 mRNA (PMID 27188386)
- [NOG protein co-treated with Panobinostat co-treated with dorsomorphin co-treated with 4-(5-benzo(1,3)dioxol-5-yl-4-pyridin-2-yl-1H-imidazol-2-yl)benzamide] results in increased expression of SLIT3 mRNA (PMID 27188386)
- [NOG protein co-treated with Panobinostat co-treated with dorsomorphin co-treated with 4-(5-benzo(1,3)dioxol-5-yl-4-pyridin-2-yl-1H-imidazol-2-yl)benzamide] results in increased expression of SLITRK6 mRNA (PMID 27188386)
- [NOG protein co-treated with Panobinostat co-treated with dorsomorphin co-treated with 4-(5-benzo(1,3)dioxol-5-yl-4-pyridin-2-yl-1H-imidazol-2-yl)benzamide] results in increased expression of SMARCA2 mRNA (PMID 27188386)
- [NOG protein co-treated with Panobinostat co-treated with dorsomorphin co-treated with 4-(5-benzo(1,3)dioxol-5-yl-4-pyridin-2-yl-1H-imidazol-2-yl)benzamide] results in increased expression of SMOC2 mRNA (PMID 27188386)
- [NOG protein co-treated with Panobinostat co-treated with dorsomorphin co-treated with 4-(5-benzo(1,3)dioxol-5-yl-4-pyridin-2-yl-1H-imidazol-2-yl)benzamide] results in increased expression of SMPDL3A mRNA (PMID 27188386)
- [NOG protein co-treated with Panobinostat co-treated with dorsomorphin co-treated with 4-(5-benzo(1,3)dioxol-5-yl-4-pyridin-2-yl-1H-imidazol-2-yl)benzamide] results in increased expression of SMYD2 mRNA (PMID 27188386)
- [NOG protein co-treated with Panobinostat co-treated with dorsomorphin co-treated with 4-(5-benzo(1,3)dioxol-5-yl-4-pyridin-2-yl-1H-imidazol-2-yl)benzamide] results in increased expression of SNAI2 mRNA (PMID 27188386)
- [NOG protein co-treated with Panobinostat co-treated with dorsomorphin co-treated with 4-(5-benzo(1,3)dioxol-5-yl-4-pyridin-2-yl-1H-imidazol-2-yl)benzamide] results in increased expression of SNAP25 mRNA (PMID 27188386)
- [NOG protein co-treated with Panobinostat co-treated with dorsomorphin co-treated with 4-(5-benzo(1,3)dioxol-5-yl-4-pyridin-2-yl-1H-imidazol-2-yl)benzamide] results in increased expression of SOCS1 mRNA (PMID 27188386)
- [NOG protein co-treated with Panobinostat co-treated with dorsomorphin co-treated with 4-(5-benzo(1,3)dioxol-5-yl-4-pyridin-2-yl-1H-imidazol-2-yl)benzamide] results in increased expression of SOCS2 mRNA (PMID 27188386)
- [NOG protein co-treated with Panobinostat co-treated with dorsomorphin co-treated with 4-(5-benzo(1,3)dioxol-5-yl-4-pyridin-2-yl-1H-imidazol-2-yl)benzamide] results in increased expression of SOST mRNA (PMID 27188386)
- [NOG protein co-treated with Panobinostat co-treated with dorsomorphin co-treated with 4-(5-benzo(1,3)dioxol-5-yl-4-pyridin-2-yl-1H-imidazol-2-yl)benzamide] results in increased expression of SOX10 mRNA (PMID 27188386)
- [NOG protein co-treated with Panobinostat co-treated with dorsomorphin co-treated with 4-(5-benzo(1,3)dioxol-5-yl-4-pyridin-2-yl-1H-imidazol-2-yl)benzamide] results in increased expression of SOX8 mRNA (PMID 27188386)
- [NOG protein co-treated with Panobinostat co-treated with dorsomorphin co-treated with 4-(5-benzo(1,3)dioxol-5-yl-4-pyridin-2-yl-1H-imidazol-2-yl)benzamide] results in increased expression of SOX9 mRNA (PMID 27188386)
- [NOG protein co-treated with Panobinostat co-treated with dorsomorphin co-treated with 4-(5-benzo(1,3)dioxol-5-yl-4-pyridin-2-yl-1H-imidazol-2-yl)benzamide] results in increased expression of SP140L mRNA (PMID 27188386)
- [NOG protein co-treated with Panobinostat co-treated with dorsomorphin co-treated with 4-(5-benzo(1,3)dioxol-5-yl-4-pyridin-2-yl-1H-imidazol-2-yl)benzamide] results in increased expression of SP5 mRNA (PMID 27188386)
- [NOG protein co-treated with Panobinostat co-treated with dorsomorphin co-treated with 4-(5-benzo(1,3)dioxol-5-yl-4-pyridin-2-yl-1H-imidazol-2-yl)benzamide] results in increased expression of SP6 mRNA (PMID 27188386)
- [NOG protein co-treated with Panobinostat co-treated with dorsomorphin co-treated with 4-(5-benzo(1,3)dioxol-5-yl-4-pyridin-2-yl-1H-imidazol-2-yl)benzamide] results in increased expression of SPAG1 mRNA (PMID 27188386)
- [NOG protein co-treated with Panobinostat co-treated with dorsomorphin co-treated with 4-(5-benzo(1,3)dioxol-5-yl-4-pyridin-2-yl-1H-imidazol-2-yl)benzamide] results in increased expression of SPHK1 mRNA (PMID 27188386)
- [NOG protein co-treated with Panobinostat co-treated with dorsomorphin co-treated with 4-(5-benzo(1,3)dioxol-5-yl-4-pyridin-2-yl-1H-imidazol-2-yl)benzamide] results in increased expression of SPINK1 mRNA (PMID 27188386)
- [NOG protein co-treated with Panobinostat co-treated with dorsomorphin co-treated with 4-(5-benzo(1,3)dioxol-5-yl-4-pyridin-2-yl-1H-imidazol-2-yl)benzamide] results in increased expression of SPINK2 mRNA (PMID 27188386)
- [NOG protein co-treated with Panobinostat co-treated with dorsomorphin co-treated with 4-(5-benzo(1,3)dioxol-5-yl-4-pyridin-2-yl-1H-imidazol-2-yl)benzamide] results in increased expression of SPP1 mRNA (PMID 27188386)
- [NOG protein co-treated with Panobinostat co-treated with dorsomorphin co-treated with 4-(5-benzo(1,3)dioxol-5-yl-4-pyridin-2-yl-1H-imidazol-2-yl)benzamide] results in increased expression of SPSB4 mRNA (PMID 27188386)
- [NOG protein co-treated with Panobinostat co-treated with dorsomorphin co-treated with 4-(5-benzo(1,3)dioxol-5-yl-4-pyridin-2-yl-1H-imidazol-2-yl)benzamide] results in increased expression of SQOR mRNA (PMID 27188386)
- [NOG protein co-treated with Panobinostat co-treated with dorsomorphin co-treated with 4-(5-benzo(1,3)dioxol-5-yl-4-pyridin-2-yl-1H-imidazol-2-yl)benzamide] results in increased expression of SST mRNA (PMID 27188386)
- [NOG protein co-treated with Panobinostat co-treated with dorsomorphin co-treated with 4-(5-benzo(1,3)dioxol-5-yl-4-pyridin-2-yl-1H-imidazol-2-yl)benzamide] results in increased expression of ST14 mRNA (PMID 27188386)
- [NOG protein co-treated with Panobinostat co-treated with dorsomorphin co-treated with 4-(5-benzo(1,3)dioxol-5-yl-4-pyridin-2-yl-1H-imidazol-2-yl)benzamide] results in increased expression of ST3GAL1 mRNA (PMID 27188386)
- [NOG protein co-treated with Panobinostat co-treated with dorsomorphin co-treated with 4-(5-benzo(1,3)dioxol-5-yl-4-pyridin-2-yl-1H-imidazol-2-yl)benzamide] results in increased expression of ST6GALNAC2 mRNA (PMID 27188386)
- [NOG protein co-treated with Panobinostat co-treated with dorsomorphin co-treated with 4-(5-benzo(1,3)dioxol-5-yl-4-pyridin-2-yl-1H-imidazol-2-yl)benzamide] results in increased expression of STAM2 mRNA (PMID 27188386)
- [NOG protein co-treated with Panobinostat co-treated with dorsomorphin co-treated with 4-(5-benzo(1,3)dioxol-5-yl-4-pyridin-2-yl-1H-imidazol-2-yl)benzamide] results in increased expression of STAT6 mRNA (PMID 27188386)
- [NOG protein co-treated with Panobinostat co-treated with dorsomorphin co-treated with 4-(5-benzo(1,3)dioxol-5-yl-4-pyridin-2-yl-1H-imidazol-2-yl)benzamide] results in increased expression of STC1 mRNA (PMID 27188386)
- [NOG protein co-treated with Panobinostat co-treated with dorsomorphin co-treated with 4-(5-benzo(1,3)dioxol-5-yl-4-pyridin-2-yl-1H-imidazol-2-yl)benzamide] results in increased expression of STEAP1 mRNA (PMID 27188386)
- [NOG protein co-treated with Panobinostat co-treated with dorsomorphin co-treated with 4-(5-benzo(1,3)dioxol-5-yl-4-pyridin-2-yl-1H-imidazol-2-yl)benzamide] results in increased expression of STEAP3 mRNA (PMID 27188386)
- [NOG protein co-treated with Panobinostat co-treated with dorsomorphin co-treated with 4-(5-benzo(1,3)dioxol-5-yl-4-pyridin-2-yl-1H-imidazol-2-yl)benzamide] results in increased expression of STMN2 mRNA (PMID 27188386)
- [NOG protein co-treated with Panobinostat co-treated with dorsomorphin co-treated with 4-(5-benzo(1,3)dioxol-5-yl-4-pyridin-2-yl-1H-imidazol-2-yl)benzamide] results in increased expression of STOM mRNA (PMID 27188386)
- [NOG protein co-treated with Panobinostat co-treated with dorsomorphin co-treated with 4-(5-benzo(1,3)dioxol-5-yl-4-pyridin-2-yl-1H-imidazol-2-yl)benzamide] results in increased expression of STRA6 mRNA (PMID 27188386)
- [NOG protein co-treated with Panobinostat co-treated with dorsomorphin co-treated with 4-(5-benzo(1,3)dioxol-5-yl-4-pyridin-2-yl-1H-imidazol-2-yl)benzamide] results in increased expression of STYK1 mRNA (PMID 27188386)
- [NOG protein co-treated with Panobinostat co-treated with dorsomorphin co-treated with 4-(5-benzo(1,3)dioxol-5-yl-4-pyridin-2-yl-1H-imidazol-2-yl)benzamide] results in increased expression of SULT1A1 mRNA (PMID 27188386)
- [NOG protein co-treated with Panobinostat co-treated with dorsomorphin co-treated with 4-(5-benzo(1,3)dioxol-5-yl-4-pyridin-2-yl-1H-imidazol-2-yl)benzamide] results in increased expression of SULT1A2 mRNA (PMID 27188386)
- [NOG protein co-treated with Panobinostat co-treated with dorsomorphin co-treated with 4-(5-benzo(1,3)dioxol-5-yl-4-pyridin-2-yl-1H-imidazol-2-yl)benzamide] results in increased expression of SULT1C2 mRNA (PMID 27188386)
- [NOG protein co-treated with Panobinostat co-treated with dorsomorphin co-treated with 4-(5-benzo(1,3)dioxol-5-yl-4-pyridin-2-yl-1H-imidazol-2-yl)benzamide] results in increased expression of SUSD2 mRNA (PMID 27188386)
- [NOG protein co-treated with Panobinostat co-treated with dorsomorphin co-treated with 4-(5-benzo(1,3)dioxol-5-yl-4-pyridin-2-yl-1H-imidazol-2-yl)benzamide] results in increased expression of SUSD3 mRNA (PMID 27188386)
- [NOG protein co-treated with Panobinostat co-treated with dorsomorphin co-treated with 4-(5-benzo(1,3)dioxol-5-yl-4-pyridin-2-yl-1H-imidazol-2-yl)benzamide] results in increased expression of SV2C mRNA (PMID 27188386)
